Coenzyme A biosynthesis in Geobacillus sp. (strain WCH70)

Class: Cofactor biosynthesis

Sub-pathway: CoA from (R)-pantothenate
Step 1 of 5: Type III pantothenate kinase, gene coaX (GWCH70_0065), UniProt C5D391, EC 2.7.1.33
  (R)-pantothenate + ATP = (R)-4'-phosphopantothenate + ADP + H(+) [RHEA:16373]
  Cofactors: NH4(+), K(+)
  Location: Cytoplasm
  Evidence for the pathway: by sequence model
Step 4 of 5: Phosphopantetheine adenylyltransferase, gene coaD (GWCH70_1000), UniProt C5D8K3, EC 2.7.7.3
  (R)-4'-phosphopantetheine + ATP + H(+) = 3'-dephospho-CoA + diphosphate [RHEA:19801]
  Cofactors: Mg(2+)
  Location: Cytoplasm
  Function: Reversibly transfers an adenylyl group from ATP to 4'-phosphopantetheine, yielding dephospho-CoA (dPCoA) and pyrophosphate.
  Evidence for the pathway: by sequence model
